Organism: Ectopseudomonas mendocina (strain ymp) (Pseudomonas mendocina)

Sub-pathway: precorrin-2 from uroporphyrinogen III
Step 1 of 1: Siroheme synthase, gene cysG (Pmen_2383), UniProt A4XUX3, EC 2.1.1.107, 1.3.1.76, 4.99.1.4
  uroporphyrinogen III + 2 S-adenosyl-L-methionine = precorrin-2 + 2 S-adenosyl-L-homocysteine + H(+) [RHEA:32459]
  precorrin-2 + NAD(+) = sirohydrochlorin + NADH + 2 H(+) [RHEA:15613]
  siroheme + 2 H(+) = sirohydrochlorin + Fe(2+) [RHEA:24360]
  Function: Multifunctional enzyme that catalyzes the SAM-dependent methylations of uroporphyrinogen III at position C-2 and C-7 to form precorrin-2 via precorrin-1. Then it catalyzes the NAD-dependent ring dehydrogenation of precorrin-2 to yield sirohydrochlorin. Finally, it catalyzes the ferrochelation of sirohydrochlorin to yield siroheme.
  Evidence for the pathway: by sequence model

Sub-pathway: sirohydrochlorin from precorrin-2
Step 1 of 1: Siroheme synthase, gene cysG (Pmen_2383), UniProt A4XUX3, EC 2.1.1.107, 1.3.1.76, 4.99.1.4
  uroporphyrinogen III + 2 S-adenosyl-L-methionine = precorrin-2 + 2 S-adenosyl-L-homocysteine + H(+) [RHEA:32459]
  precorrin-2 + NAD(+) = sirohydrochlorin + NADH + 2 H(+) [RHEA:15613]
  siroheme + 2 H(+) = sirohydrochlorin + Fe(2+) [RHEA:24360]
  Function: Multifunctional enzyme that catalyzes the SAM-dependent methylations of uroporphyrinogen III at position C-2 and C-7 to form precorrin-2 via precorrin-1. Then it catalyzes the NAD-dependent ring dehydrogenation of precorrin-2 to yield sirohydrochlorin. Finally, it catalyzes the ferrochelation of sirohydrochlorin to yield siroheme.
  Evidence for the pathway: by sequence model

Sub-pathway: siroheme from sirohydrochlorin
Step 1 of 1: Siroheme synthase, gene cysG (Pmen_2383), UniProt A4XUX3, EC 2.1.1.107, 1.3.1.76, 4.99.1.4
  uroporphyrinogen III + 2 S-adenosyl-L-methionine = precorrin-2 + 2 S-adenosyl-L-homocysteine + H(+) [RHEA:32459]
  precorrin-2 + NAD(+) = sirohydrochlorin + NADH + 2 H(+) [RHEA:15613]
  siroheme + 2 H(+) = sirohydrochlorin + Fe(2+) [RHEA:24360]
  Evidence for the pathway: by sequence model

Pathway: siroheme biosynthesis (porphyrin-containing compound metabolism) in Ectopseudomonas mendocina (strain ymp) (Pseudomonas mendocina).
